Pathway figure: Schematic diagram of LIM kinase-dependent inhibition of n-cofilin activity by Reelin
Paper: Reelin Stabilizes the Actin Cytoskeleton of Neuronal Processes by Inducing n-Cofilin Phosphorylation at Serine3. Xuejun Chai, et al. J Neurosci. 2009 Jan 7;29(1):288-299. PMC6664910, F10
Automatic matches of the figure's words to Homo sapiens gene names (unchecked): DAB1, GSK3B, MTOR

Caption: Schematic diagram of LIM kinase-dependent inhibition of n-cofilin activity by Reelin. Binding of Reelin to the transmembrane receptor ApoER2 induces reciprocal activation (arrows) of the receptor-associated cytosolic adapter protein Disabled-1 (Dab1) and neuronal Src family kinases (SFKs). This leads to the activation of phosphatidylinositol 3-kinase (PI3K), which is required for the phosphorylation of LIM kinase1 (LIMK) at threonine 508 through unknown upstream regulators (dotted arrow). The subsequent phosphorylation at serine 3 renders n-cofilin unable to depolymerize F-actin, thereby contributing to stabilization of the actin cytoskeleton in the leading processes of migrating neurons in the developing cortical plate (). This pathway is primarily mediated by ApoER2, whose genetic ablation blocks Reelin-dependent phosphorylation of cofilin, whereas the second Reelin lipoprotein receptor, VLDLR, seems to be dispensable ( E, F). Other Reelin-induced signaling cascades that potentially modulate the actin cytoskeleton and microtubule stability include the activation of the small GTPase Rap1 and the inhibition of the Tau kinase glycogen synthase kinase-3β (GSK3β), which involves the PI3K-dependent activation of the protein kinase Akt (; ; ). C3G, Crk SH3-binding guanine nucleotide-releasing protein; mTor, mammalian target of rapamycin.
